Pathway figure: Pre-Conditioning Serum Uric Acid as a Risk Factor for Sinusoidal Obstruction Syndrome of the Liver in Children Undergoing Hematopoietic Stem Cell Transplantation
Paper: Pre-Conditioning Serum Uric Acid as a Risk Factor for Sinusoidal Obstruction Syndrome of the Liver in Children Undergoing Hematopoietic Stem Cell Transplantation. Fatma Visal Okur, et al. Turk J Haematol. 2021 Dec;38(4):286-293. PMC8656132, F1
Text mining of the figure suggests these Homo sapiens genes: SERPINE1, HMGB1, ICAM1, ICAM2, ICAM3, ICAM4, ICAM5, NFKB1, TNF, IL6, AGER, MOK

Caption: Potential explanation for the role of uric acid in the development of SOS in the inflammatory setting. High levels of uric acid activate the RAGE/HMGB1 signaling pathway in sinusoidal endothelial cells and increase NF-κB expression. NF-κB overexpression increases the secretion of pro-inflammatory cytokines, i.e. TNF-α and IL-6, from damaged sinusoidal endothelial cells, resulting in cytokine derangement within the hepatic sinusoids leading to immune activation. HMGB1 also increases the expression of adhesion molecules (VCAM and ICAM) and PAI-1, resulting in the activation of the pro-coagulant cascade and sinusoidal obstruction [,27].SOS: Sinusoidal obstruction syndrome; RAGE: receptor for advanced glycation end products; HMGB1: high mobility group box chromosomal protein 1; IL-6: interleukin-6; TNF-α: tumor necrosis alpha; NF-κB: nuclear factor κB; ICAM: intercellular adhesion molecule; VCAM: vascular cell adhesion protein; PAI-1: plasminogen activator inhibitor-1.
